superpathway of UDP-glucose-derived O-antigen building blocks biosynthesis (MetaCyc pathway; reactions matched in BKMS-react)

1. UDP-alpha-D-glucose = UDP-alpha-D-galactose
   enzyme: UDP-glucosamine 4-epimerase (EC 5.1.3.16); UDP-glucose 4-epimerase (EC 5.1.3.2) [Homo sapiens GALE; Mus musculus Gale; Saccharomyces cerevisiae S288C GAL10; Escherichia coli K-12 galE; Arabidopsis thaliana UGE1, UGE2, UGE3, UGE4, UGE5; Bacillus subtilis subsp. subtilis str. 168 galE]; UDP-N-acetylglucosamine 4-epimerase (EC 5.1.3.7) [Homo sapiens GALE; Mus musculus Gale; Bacillus subtilis subsp. subtilis str. 168 galE]
   note: natural substrates
   ids: KEGG R00291; MetaCyc UDPGLUCEPIM-RXN; SABIO-RK 70,8974; BRENDA BR195
2. UDP-alpha-D-galactopyranose = UDP-alpha-D-galactofuranose
   enzyme: UDP-galactopyranose mutase (EC 5.4.99.9) [Escherichia coli K-12 glf]
   note: natural substrates
   ids: KEGG R00505; MetaCyc GALPMUT-RXN; BRENDA BR256
Gene names in square brackets are Swiss-Prot proteins with that EC number.